Drug: Oleandomycin phosphate (JAN)
KEGG drug D02186
Also called: Matromycin (TN)

Properties:
Formula: C35H61NO12. H3PO4
Exact mass: 785.3963
Mol weight: 785.85

Efficacy:
Antibacterial, Protein biosynthesis inhibitor

Targets:
50S ribosomal subunit

Pathways of the targets:
Ribosome (ko03010)

Class:
Antibacterial
DG01551  Macrolide antibiotic
DG01874  14-membered ring macrolide antibiotic

Classification:
Anatomical Therapeutic Chemical (ATC) classification > J ANTIINFECTIVES FOR SYSTEMIC USE > J01 ANTIBACTERIALS FOR SYSTEMIC USE > J01F MACROLIDES, LINCOSAMIDES AND STREPTOGRAMINS > J01FA Macrolides > J01FA05 Oleandomycin
Drug groups > Antibacterial > DG01551  Macrolide antibiotic > DG01874  14-membered ring macrolide antibiotic > DG00603  Oleandomycin
Antimicrobials > Antibacterials > Protein biosynthesis inhibitor > Macrolide

Comment:
ATC code: J01FA05
Chemical structure group: DG00603

Cross-references:
CAS: 7060-74-4
PubChem: 7849246
LigandBox: D02186
NIKKAJI: J231.526B
